Curated lipid reactions of one Canis lupus familiaris enzyme (SwissLipids):

- 1 UDP-N-acetyl-alpha-D-galactosamine + 1 N-acetyl-beta-D-galactosaminyl-(1->3)-alpha-D-galactosyl-(1->4)-beta-D-galactosyl-(1->4)-beta-D-glucosyl-(11')-ceramide => 1 N-acetyl-alpha-D-galactosaminyl-(1->3)-N-acetyl-beta-D-galactosaminyl-(1->3)-alpha-D-galactosyl-(1->4)-beta-D-galactosyl-(1->4)-beta-D-glucosyl-(11')-ceramide + 1 UDP + 1 H+ [RHEA:56569]

Name of this entry: GBGT1 (Globoside alpha-1,3-N-acetylgalactosaminyltransferase 1, Q95158), Canis lupus familiaris.